Organism: Desulfovibrio vulgaris Hildenborough
Source: RegPrecise 3
Regulator type: Transcription factor
Size: 2 genes in 1 operons
Method: comparative genomics reconstruction; positions are relative to the first gene's start codon

Regulated operons:
- DVU0617-DVU0616. Sites: AAGAACATACAGTTCTT at -282 (score 5.5); AAGAACCTTCAGTTCTT at -253 (score 5.5); CAGAACTCCAAGTTCTC at -127 (score 4.9). Genes: DVU0617: hypothetical protein; DVU0616: hypothetical protein.

Regulon: DVU0619 regulon
Regulator family: Fis
Regulator locus tag: DVU0619
Regulog: DVU0619 - Desulfovibrionales
